the information processing pathway at the ifn beta enhancer
Signed pathway graph from BioCarta. Organism: Homo sapiens.
Genes (9): ATF2, CREBBP, HMGB1, IFNB1, JUN, KAT2B, RELA, TBP, TRIM63

- RELA/p50/ATF-2/IRF/c-JUN/HMG1 is a complex of initiation of viral infection, HMGB1, JUN, IRF, ATF2, RELA/p50
- RELA/p50/ATF-2/IRF/c-JUN/HMG1/PCAF is a complex of PCAF, RELA/p50/ATF-2/IRF/c-JUN/HMG1
- RELA/p50/ATF-2/IRF/c-JUN/HMG1/PCAF promotes (+) histone acetylation (process)
- RELA/p50/ATF-2/IRF/c-JUN/HMG1/PCAF/CBP is a complex of histone acetylation, CREBBP, RELA/p50/ATF-2/IRF/c-JUN/HMG1/PCAF
- RELA/p50/ATF-2/IRF/c-JUN/HMG1/PCAF/CBP/hSWI/SNF is a complex of hSWI/SNF, RELA/p50/ATF-2/IRF/c-JUN/HMG1/PCAF/CBP
- IFN-beta nucleosome is a complex of TAFs/TF2A/TBP/TF2F/TF2B/TF2H/TF2E/RNA POL II, RELA/p50/ATF-2/IRF/c-JUN/HMG1/PCAF/CBP/hSWI/SNF
- IFN-beta nucleosome activates transcription of (+) IFNB1